Reaction: CMP + 2 H(+) + 1,2-dihexadecanoyl-sn-glycero-3-phosphate = 1,2-dihexadecanoyl-sn-glycero-3-CDP + H2O
Mass and charge balanced.

The same reaction in each source database:
- BiGG: CMP C9H12N3O8P + 2 H+ + 1,2-dihexadecanoyl-sn-glycerol 3-phosphate = CDP-1,2-dihexadecanoylglycerol + H2O H2O
- VMH: Water + CDP-1,2-dihexadecanoylglycerol => 2 h + CMP + 1,2-dihexadecanoyl-sn-glycerol 3-phosphate

Names: CDP-Diacylglycerol pyrophostatase (n-C16:0); CDP-diacylglycerol diphosphatase
EC numbers: 3.6.1.26 (CDP-diacylglycerol diphosphatase)
Source identifiers: BiGG CDAPPA160, VMH CDAPPA160
MetaNetX MNXR153150
